Type: protein
Organism: Homo sapiens

Targets:
1. [this protein] up-regulates Chaperone-mediated protein folding (phenotype) (indirect). PMID 28286085
2. [this protein] up-regulates UPR (phenotype) (indirect). PMID 28286085
3. [this protein] down-regulates the activity of ATF6 by binding. PMID 31226023
4. [this protein] down-regulates the activity of EIF2AK3 by binding. PMID 31226023
5. [this protein] down-regulates the activity of ERN1 by binding. PMID 31226023

Regulator: HSPA5
Identifier: P11021
Protein name: Endoplasmic reticulum chaperone BiP